Carbamazepine
Mytilus galloprovincialis, Comparative Toxicogenomics Database, MeSH D002220

Carbamazepine results in decreased expression of mRNA:
- ABCB1, ABCC2, MVP (PMID 19632730)

Carbamazepine results in increased activity of protein:
- CAT (PMID 19632730)
